Pathway figure: Macrophage migration inhibitory factor (MIF) and cancer pathway
Paper: Emerging Role of the Macrophage Migration Inhibitory Factor Family of Cytokines in Neuroblastoma. Pathogenic Effectors and Novel Therapeutic Targets?. Eugenio Cavalli, et al. Molecules. 2020 Mar;25(5):1194. PMC7179464, F1
Candidate Homo sapiens genes, from OCR of the figure and alias matching: CD74, MIF, CXCR2, CXCR4, CD44, BAD, BAX

Caption: Macrophage migration inhibitory factor (MIF) and cancer pathway. MIF activates the signaling complex binding CD74, CD44 and the chemokine receptors CXCR2, CXCR4, and CXCR7. The Protein Tyrosine Kinase Src is activated by MIF. Upon the engagement of the CD74-CD44 complex, the Src kinase is activated, leading to phosphorylation of the extracellular-signal-regulated kinase ERK/MAP and inhibition of p53 expression. The interaction of MIF and CD74 also promotes the activation of the AKT/PI3K pathway with the consequent inactivation of the pro-apoptotic proteins BAD and BAX and promotes the expression of the anti-apoptotic proteins Bcl-xL and Bcl-2. MIF induces HIF1α activation through extracellular and intracellular interaction. MIF binding to CD74 leads to HIF1α activation. In the intracellular domain, MIF binds Jab1/CSN5, activating HIF1α and leading to the expression of proangiogenic factors IL-8 and VEGF. MIF modulates AP-1 activity and cell proliferation with Jab1/CSN5 interaction and inactivating p53.
